One subsystem of iECOK1_1307, a genome-scale metabolic model of Escherichia coli IHE3034: 22 reactions and 23 genes.

- L-Alanine + ATP + TRNA(Ala) → L-Alanyl-tRNA(Ala) + AMP + Diphosphate in the cytosol. Alanyl-tRNA synthetase (EC 6.1.1.7), encoded by pbpG [ECOK1_3068].
- L-Arginine + ATP + TRNA(Arg) → AMP + L-Arginyl-tRNA(Arg) + Diphosphate in the cytosol. Arginyl-tRNA synthetase (EC 6.1.1.19), encoded by argS [ECOK1_1995].
- L-Asparagine + ATP + TRNA Asn → AMP + L-Asparaginyl-tRNA(Asn) + Diphosphate in the cytosol. Asparaginyl-tRNA synthetase (EC 6.1.1.22), encoded by asnS [ECOK1_0997].
- L-Aspartate + ATP + TRNA(Asp) → AMP + L-Aspartyl-tRNA(Asp) + Diphosphate in the cytosol. Aspartyl-tRNA synthetase (EC 6.1.1.12, 6.1.1.23), encoded by aspS [ECOK1_1985].
- ATP + L-Cysteine + TRNA(Cys) → AMP + L-Cysteinyl-tRNA(Cys) + Diphosphate in the cytosol. Cysteinyl-tRNA synthetase (EC 6.1.1.16, 6.1.1.15), encoded by cysS [ECOK1_0509].
- ATP + L-Glutamine + TRNA(Gln) → AMP + L-Glutaminyl-tRNA(Gln) + Diphosphate in the cytosol. Glutaminyl-tRNA synthetase (EC 6.1.1.18), encoded by glnS [ECOK1_0690].
- ATP + Glycine + TRNA(Gly) → AMP + Glycyl-tRNA(Gly) + Diphosphate in the cytosol. Glycyl-tRNA synthetase (EC 6.1.1.14), encoded by glyS [ECOK1_4005] and glyQ [ECOK1_4006].
- ATP + L-Histidine + TRNA(His) → AMP + L-Histidyl-tRNA(His) + Diphosphate in the cytosol. Histidyl-tRNA synthetase (EC 6.1.1.21), encoded by hisS [ECOK1_2862].
- ATP + L-Leucine + TRNA(Leu) → AMP + L-Leucyl-tRNA(Leu) + Diphosphate in the cytosol. Leucyl-tRNA synthetase (EC 6.1.1.4), encoded by leuS [ECOK1_0652].
- ATP + L-Lysine + TRNA(Lys) → AMP + L-Lysine-tRNA (Lys) + Diphosphate in the cytosol. Lysyl-tRNA synthetase (EC 6.1.1.6), encoded by lysS [ECOK1_3276].
- ATP + L-Isoleucine + TRNA(Ile) → AMP + L-Isoleucyl-tRNA(Ile) + Diphosphate in the cytosol. Isoleucyl-tRNA synthetase (EC 6.1.1.5), encoded by ileS [ECOK1_0022].
- ATP + L-Methionine + TRNA(Met) → AMP + L-Methionyl-tRNA (Met) + Diphosphate in the cytosol. Methionyl-tRNA synthetase (EC 6.1.1.10), encoded by metG [ECOK1_2344].
- 10-Formyltetrahydrofolate + L-Methionyl-tRNA (Met) → N-Formylmethionyl-tRNA + H+ + 5,6,7,8-Tetrahydrofolate in the cytosol. Methionyl-tRNA formyltransferase (EC 2.1.2.9), encoded by fmt [ECOK1_3707].
- ATP + L-Phenylalanine + TRNA(Phe) → AMP + L-Phenylalanyl-tRNA(Phe) + Diphosphate in the cytosol. Phenylalanyl-tRNA synthetase (EC 6.1.1.20), encoded by pheT [ECOK1_1833] and pheS [ECOK1_1834].
- ATP + L-Proline + TRNA(Pro) → AMP + Diphosphate + L-Prolyl-tRNA(Pro) in the cytosol. Prolyl-tRNA synthetase (EC 6.1.1.15), encoded by proS [ECOK1_0196].
- ATP + L-Threonine + TRNA(Thr) → AMP + Diphosphate + L-Threonyl-tRNA(Thr) in the cytosol. Threonyl-tRNA synthetase (EC 6.1.1.3), encoded by thrS [ECOK1_1839].
- ATP + TRNA(Trp) + L-Tryptophan → AMP + Diphosphate + L-Tryptophanyl-tRNA(Trp) in the cytosol. Tryptophanyl-tRNA synthetase (EC 6.1.1.2), encoded by trpS [ECOK1_3797].
- ATP + TRNA(Tyr) + L-Tyrosine → AMP + Diphosphate + L-Tyrosyl-tRNA(Tyr) in the cytosol. Tyrosyl-tRNA synthetase (EC 6.1.1.1), encoded by tyrS [ECOK1_1755].
- ATP + TRNA(Val) + L-Valine → AMP + Diphosphate + L-Valyl-tRNA(Val) in the cytosol. Valyl-tRNA synthetase (EC 6.1.1.9), encoded by valS [ECOK1_4775].
- ATP + L-Serine + TRNA(Ser) → AMP + Diphosphate + L-Seryl-tRNA(Ser) in the cytosol. Seryl-tRNA synthetase (EC 6.1.1.11), encoded by serS [ECOK1_0918].
- ATP + L-Serine + TRNA(SeCys) → AMP + Diphosphate + L-Seryl-tRNA(Sec) in the cytosol. Seryl-tRNA synthetase (selenocystein) (EC 6.1.1.11), encoded by serS [ECOK1_0918].
- Selenophosphate + L-Seryl-tRNA(Sec) → H+ + Phosphate + L-Selenocysteinyl-tRNA(Sec) in the cytosol. Selenocysteine synthase (EC 2.9.1.1), encoded by selA [ECOK1_4036].

Subsystem: tRNA Charging